Reaction: 2 NADH (MNXM10) + Diacylglyceryl-N,N,N-trimethylhomoserine (18:1(9Z)/18:3(5Z,9Z,12Z)) (MNXM146379) + O2 (MNXM735438) = Diacylglyceryl-N,N,N-trimethylhomoserine (18:1(9Z)/18:4(5Z,9Z,12Z,15Z)) (MNXM146552) + 2 NAD(+) (MNXM8) + 2 H2O (WATER)
Not balanced or not checked.
Compounds:
- NADH (MNXM10; chebi:57945), C21H27N7O14P2, charge -2, SMILES NC(=O)C1=CN([C@@H]2O[C@H](COP(=O)([O-])OP(=O)([O-])OC[C@H]3O[C@@H](N4C=NC5=C4N=CN=C5N)[C@H](O)[C@@H]3O)[C@@H](O)[C@H]2O)C=CC1
- Diacylglyceryl-N,N,N-trimethylhomoserine (18:1(9Z)/18:3(5Z,9Z,12Z)) (MNXM146379; biggM:dgts1819Z1835Z9Z12Z)
- O2 (MNXM735438; chebi:15379), O2, charge 0, SMILES O=O
- Diacylglyceryl-N,N,N-trimethylhomoserine (18:1(9Z)/18:4(5Z,9Z,12Z,15Z)) (MNXM146552; biggM:dgts1819Z1845Z9Z12Z15Z)
- NAD(+) (MNXM8; chebi:57540), C21H26N7O14P2, charge -1, SMILES NC(=O)C1=CC=C[N+]([C@@H]2O[C@H](COP(=O)([O-])OP(=O)([O-])OC[C@H]3O[C@@H](N4C=NC5=C4N=CN=C5N)[C@H](O)[C@@H]3O)[C@@H](O)[C@H]2O)=C1
- H2O (WATER; mnx:WATER), H2O, charge 0, SMILES [H]O[H]

The same reaction in each source database:
- BiGG: 2 H2O H2O + 2 Nicotinamide adenine dinucleotide + Diacylglyceryl-N,N,N-trimethylhomoserine (18:1(9Z)/18:4(5Z,9Z,12Z,15Z)) = 2 Nicotinamide adenine dinucleotide - reduced + O2 O2 + Diacylglyceryl-N,N,N-trimethylhomoserine (18:1(9Z)/18:3(5Z,9Z,12Z))
- ModelSEED: 2 NADH + O2 + 2 H+ + diacylglyceryl-N,N,N-trimethylhomoserine (18:1(9Z)/18:3(5Z,9Z,12Z)) = 2 H2O + 2 NAD + diacylglyceryl-N,N,N-trimethylhomoserine (18:1(9Z)/18:4(5Z,9Z,12Z,15Z))

Names: Linoleate desaturase (18:1(9Z)/18:4(5Z,9Z,12Z,15Z)) (DGTS); linoleate desaturase (18:1(9Z)/18:4(5Z,9Z,12Z,15Z)) (DGTS); R_DGTSDS1819Z1845Z9Z12Z15Z

Source identifiers: BiGG DGTSDS1819Z1845Z9Z12Z15Z, ModelSEED rxn34941
MetaNetX MNXR97338
